Ncam1 (MGI:MGI:97281)
Organism: Mus musculus
Type: Gene Ontology causal activity model

Annotated activities:
- Ncam1 acts causally upstream of or within cell surface receptor signaling pathway (occurs in CNS neuron (sensu Vertebrata)) [PMID 7613634]
- Ncam1 acts causally upstream of or within homotypic cell-cell adhesion [PMID 7613634]
- Ncam1 acts causally upstream of or within regulation of exocyst assembly [PMID 21389209]
- Ncam1 acts causally upstream of or within neuron projection development (occurs in CNS neuron (sensu Vertebrata)) [PMID 21389209]
- Ncam1 acts causally upstream of or within positive regulation of calcium-mediated signaling [PMID 7613634]
- Ncam1 has protein binding; input Exoc4 [PMID 21389209]
- Ncam1 has protein binding; input Exoc7 [PMID 21389209]
- Ncam1 has protein binding; input Lrig2 [PMID 26651291]
Other statements:
- Ncam1 (located in axon) [PMID 15738425]
- Ncam1 (located in cell-cell junction) [PMID 23284756]
- Ncam1 (located in external side of plasma membrane (part of granule cell)) [PMID 7613634]
- Ncam1 (located in external side of plasma membrane (part of neuroblast (sensu Vertebrata))) [PMID 7613634]
- Ncam1 (located in external side of plasma membrane) [PMID 17213291]
- Ncam1 (located in growth cone (part of CNS neuron (sensu Vertebrata))) [PMID 21389209]
- Ncam1 (located in neuronal cell body) [PMID 15065125]